Organism: Homo sapiens

Regulation collected from pathway and interaction resources:
- MYC (Myc proto-oncogene protein) activates [this gene product] [SPIKE; PMID 17093053]
- AR (Androgen receptor) regulates transcription of [this gene product] [HTRIdb; PMID 20610535]
- SP1 (Transcription factor Sp1) induces transcription of [this gene product] [TRRUST, DoRothEA confidence D; PMID 18556457]
- hsa-miR-488-3p targets the mRNA of [this gene product] [miRTarBase; PMID 23688035]

Intercellular roles and location: cell surface, intracellular, plasma membrane, receptor, transmembrane, transporter

Target: SLC39A8
Identifier: Q9C0K1
Protein name: Metal cation symporter ZIP8